Activated Protein C in Neuroprotection and Malaria
Activated Protein C in Neuroprotection and Malaria. Laurent O. Mosnier. Curr Opin Hematol. ;26(5):320-330. PMC7840173, F1

The four major pathways of the protein C system are: (1, bottom left) activation of protein C and generation of APC, (2, bottom right) the cytoprotective pathway, (3, top right) the anticoagulant pathway, and (4, top left) inactivation of APC by serine protease inhibitors (SERPINs). (1, bottom left) Activation of protein C is mediated by thrombomodulin (TM)-bound thrombin and facilitated by presentation of protein C bound to EPCR on the endothelial cell surface. (2, bottom right) After activation when APC is bound to EPCR, APC can induce cytoprotective activities via the non-canonical activation of PAR1 at Arg46 and of PAR3 at Arg41. Cytoprotective activities may include anti-apoptotic activities, anti-inflammatory activities including inhibition of NLRP3-mediated inflammasomes and inhibition of neutrophil extracellular trap formation, stabilization of endothelial barriers, and alterations of gene expression profiles. Not shown here is APC’s ability to inactivate extracellular histones, which does not require APC-mediated cell signaling but involves proteolytic degradation by APC. Also, not depicted, are other receptors required for some of APC’s cytoprotective effects, including Mac-1, S1P receptor 1, Tie2, and others. (3, top right) Dissociation of APC from EPCR and binding of APC to negatively charged lipid membranes such as on activated platelets permits anticoagulant activity of APC. Proteolytic inactivation of the activated clotting factors Va and VIIIa by APC is supported by various cofactors such as protein S, factor V, and various lipid cofactors. (4, top left) Inactivation of APC by SERPINs limits the activity of APC in plasma and is primarily responsible for the half-live of ~16 min of APC in vivo. Abbreviations: PC, protein C; APC, activated protein C; IIa, thrombin; TM, thrombomodulin; EPCR, endothelial protein C receptor; PAR, protease activated receptor; FVa, activated factor V; FVIIIa, activated factor VIII; SERPINs, serine protease inhibitors. This figure is modified from Griffin et al, ATVB, 2016.

Possible Mus musculus genes, matched automatically to the figure's text: Apc, tm, Par1, pc, Par3, lla
